E3 ubiquitin ligase: neurl1.L (neuralized E3 ubiquitin protein ligase 1 L homeolog)
Species: Xenopus laevis
Database: UbiBrowser, known E3 ligase substrates
Description: E3 family: RING

Substrates (1):
- dll1.L (delta-like 1 L homeolog): PMID 22199232
